Organism: Homo sapiens
Source: CORUM
Cell line: HEK 293T cells
Purification: anti tag coimmunoprecipitation; fluorescence microscopy
Reference: PMID 17313651

Subunits (3):
- PRKCZ (protein kinase C zeta): Protein kinase C zeta type
- VAMP2 (vesicle associated membrane protein 2): Vesicle-associated membrane protein 2
- WDFY2 (WD repeat and FYVE domain containing 2): WD repeat and FYVE domain-containing protein 2

Complex: PRKCZ-VAMP2-WDFY2 complex
The complex may be involved in vesicle cycling in various secretory pathways.
Functions: synaptic vesicle recycling
